Transcription factor: Gli2 (GLI-Kruppel family member GLI2)
Species: Mus musculus
Database: TRRUST v2
Content: regulatory links found by sentence-based text mining and checked by hand

Activated targets (8):
- Ifitm5 (interferon induced transmembrane protein 5): PMID 23530031
- Bmp2 (bone morphogenetic protein 2): PMID 16880529
- Ascl1 (achaete-scute family bHLH transcription factor 1): PMID 21559470, 25448440
- Gli1 (GLI-Kruppel family member GLI1): PMID 9636069, 15604102, 16571352
- Pax3 (paired box 3): PMID 15039437
- Ptch1 (patched 1): PMID 15087129
- Myf5 (myogenic factor 5): PMID 21211521, 15604102
- Hes1 (hes family bHLH transcription factor 1): PMID 19124651

Repressed targets (1):
- Foxe1 (forkhead box E1): PMID 15367491

Targets, direction not stated (5):
- Fkbp8 (FK506 binding protein 8): PMID 18590716
- Shh (sonic hedgehog signaling molecule): PMID 21045211
- Fgf15 (fibroblast growth factor 15): PMID 18279667
- Ndp (Norrie disease (pseudoglioma) (human)): PMID 23201751
- Sox8 (SRY (sex determining region Y)-box 8): PMID 22281533
